DGUOK-AS1 (Homo sapiens): relations recorded in Comparative Toxicogenomics Database

DGUOK-AS1 is affected by Lactic Acid [PMID 30851411].